Pathway figure: Demonstration of Aspartylation Protocol: Synthesis of EPO Glycopeptide Fragments
Paper: The Winding Pathway to Erythropoietin Along the Chemistry–Biology Frontier: A Success At Last. Rebecca M. Wilson, et al. Angew Chem Int Ed Engl. ;52(30):7646-7665. PMC4729195, SF22
Possible Homo sapiens genes, matched automatically to the figure's text: COL2A1, KCNK3, ANPEP, EPO, TIMP1, EPX, ALDH7A1
